Reaction: (4S)- 2,3-Dehydroflavan-3,4-diol + H+ <=> Anthocyanidin with a 3-hydroxy group + H2O
KEGG reaction R11992

Equation
(4S)- 2,3-Dehydroflavan-3,4-diol + H+ <=> Anthocyanidin with a 3-hydroxy group + H2O

Compounds
- H2O (C00001, H2O)
- H+ (C00080, H)
- Anthocyanidin with a 3-hydroxy group (C21381, C15H11O2)
- (4S)- 2,3-Dehydroflavan-3,4-diol (C21832)

Enzymes
- anthocyanidin synthase (EC 1.14.20.4)

Comment
- the second step of two-step reaction (see R11993, R11991+R11992)
